Recon3D: Transport, mitochondrial (part 2 of 3)
Organism: Homo sapiens
530 reactions and 61 genes.

178. Mitochondrial Carrier (Mc) Tcdb:2.A.29.7.2
   H+ [cytosol] + Succinate [mitochondrion] + Cis-Aconitate [cytosol] → H+ [mitochondrion] + Succinate [cytosol] + Cis-Aconitate [mitochondrion]
   Genes: SLC25A1
   Evidence: PMID 14598172

179. Succinate Transport, Mitochondrial
   Orthophosphate [mitochondrion] + Succinate [cytosol] ⇌ Orthophosphate [cytosol] + Succinate [mitochondrion]
   Genes: SLC25A10
   Evidence: PMID 14598172

180. Mitochondrial Carrier (Mc) Tcdb:2.A.29.2.2
   Succinate [cytosol] + Sulfate [mitochondrion] ⇌ Sulfate [cytosol] + Succinate [mitochondrion]
   Genes: SLC25A10
   Evidence: PMID 10585886, 14598172, 4424886, 4441366, 5099217, 8329439

181. Malate:Sulfate Antiport, Mitochondrial
   (S)-Malate [cytosol] + Sulfate [mitochondrion] ⇌ (S)-Malate [mitochondrion] + Sulfate [cytosol]
   Genes: SLC25A10
   Evidence: PMID 14598172, 4441366

182. Citrate Transport, Mitochondrial
   Citrate [cytosol] + (S)-Malate [mitochondrion] ⇌ Citrate [mitochondrion] + (S)-Malate [cytosol]
   Genes: SLC25A1
   Evidence: PMID 14598172
   Note: antiport with malate IF

183. Citrate Transport, Mitochondrial
   Citrate [cytosol] + Phosphoenolpyruvate [mitochondrion] ⇌ Phosphoenolpyruvate [cytosol] + Citrate [mitochondrion]
   Genes: SLC25A1
   Evidence: PMID 14598172
   Note: antiport with PEP IF

184. Mitochondrial Carrier (Mc) Tcdb:2.A.29.7.2
   Citrate [cytosol] + Succinate [mitochondrion] ⇌ Citrate [mitochondrion] + Succinate [cytosol]
   Genes: SLC25A1
   Evidence: PMID 14598172, 16919238, 17173541, 18406340, 8132483

185. Mitochondrial Carrier (Mc) Tcdb:2.A.29.7.2
   Citrate [cytosol] + Isocitric Acid [mitochondrion] ⇌ Citrate [mitochondrion] + Isocitric Acid [cytosol]
   Genes: SLC25A1
   Evidence: PMID 14598172

186. Mitochondrial Carrier (Mc) Tcdb:2.A.29.7.2
   Citrate [mitochondrion] + Oxalate [cytosol] ⇌ Citrate [cytosol] + Oxalate [mitochondrion]
   Genes: SLC25A1
   Evidence: PMID 14598172, 16919238, 17173541, 18406340, 8132483

187. Mitochondrial Carrier (Mc) Tcdb:2.A.29.7.2
   H+ [cytosol] + 2-Oxoglutarate [mitochondrion] + Citrate [cytosol] → H+ [mitochondrion] + 2-Oxoglutarate [cytosol] + Citrate [mitochondrion]
   Genes: SLC25A1
   Evidence: PMID 14598172

188. Mitochondrial Carrier (Mc) Tcdb:2.A.29.2.7
   2-Oxoglutarate [cytosol] + Orthophosphate [mitochondrion] → Orthophosphate [cytosol] + 2-Oxoglutarate [mitochondrion]
   Genes: SLC25A10
   Evidence: PMID 10585886, 14598172, 4424886, 4441366, 5099217, 8329439

189. Mitochondrial Carrier (Mc) Tcdb:2.A.29.7.2
   H+ [cytosol] + 2-Oxoglutarate [mitochondrion] + Isocitric Acid [cytosol] → H+ [mitochondrion] + 2-Oxoglutarate [cytosol] + Isocitric Acid [mitochondrion]
   Genes: SLC25A1
   Evidence: PMID 14598172

190. Mitochondrial Carrier (Mc) Tcdb:2.A.29.2.1
   2-Oxoglutarate [mitochondrion] + Reduced Glutathione [cytosol] ⇌ 2-Oxoglutarate [cytosol] + Reduced Glutathione [mitochondrion]
   Genes: SLC25A11
   Evidence: PMID 15845418

191. Mitochondrial Carrier (Mc) Tcdb:2.A.29.2.7
   Orthophosphate [mitochondrion] + Reduced Glutathione [cytosol] ⇌ Orthophosphate [cytosol] + Reduced Glutathione [mitochondrion]
   Genes: SLC25A10
   Evidence: PMID 15845418, 16600197, 9639574

192. Mitochondrial Carrier (Mc) Tcdb:2.A.29.7.2
   Isocitric Acid [mitochondrion] + (S)-Malate [cytosol] ⇌ (S)-Malate [mitochondrion] + Isocitric Acid [cytosol]
   Genes: SLC25A1
   Evidence: PMID 14598172, 16919238, 17173541, 18406340, 8132483

193. Mitochondrial Carrier (Mc) Tcdb:2.A.29.7.2
   Isocitric Acid [mitochondrion] + Succinate [cytosol] ⇌ Isocitric Acid [cytosol] + Succinate [mitochondrion]
   Genes: SLC25A1
   Evidence: PMID 14598172, 16919238, 17173541, 18406340, 8132483

194. Mitochondrial Carrier (Mc) Tcdb:2.A.29.7.2
   Isocitric Acid [mitochondrion] + Oxalate [cytosol] ⇌ Isocitric Acid [cytosol] + Oxalate [mitochondrion]
   Genes: SLC25A1
   Evidence: PMID 14598172, 16919238, 17173541, 18406340, 8132483

195. Mitochondrial Carrier (Mc) Tcdb:2.A.29.7.2
   H+ [cytosol] + Isocitric Acid [cytosol] + Succinate [mitochondrion] → H+ [mitochondrion] + Isocitric Acid [mitochondrion] + Succinate [cytosol]
   Genes: SLC25A1
   Evidence: PMID 14598172

196. Mitochondrial Carrier (Mc) Tcdb:2.A.29.7.2
   Phosphoenolpyruvate [cytosol] + Isocitric Acid [mitochondrion] → Phosphoenolpyruvate [mitochondrion] + Isocitric Acid [cytosol]
   Genes: SLC25A1
   Evidence: PMID 14598172

197. Mitochondrial Carrier (Mc) Tcdb:2.A.29.7.2
   H+ [cytosol] + (S)-Malate [mitochondrion] + Isocitric Acid [cytosol] → H+ [mitochondrion] + Isocitric Acid [mitochondrion] + (S)-Malate [cytosol]
   Genes: SLC25A1
   Evidence: PMID 14598172

198. Malate:Sulfite Antiport, Mitochondrial
   Sulfite [mitochondrion] + (S)-Malate [cytosol] ⇌ Sulfite [cytosol] + (S)-Malate [mitochondrion]
   Genes: SLC25A10
   Evidence: PMID 14598172, 4441366

199. Malate Transport, Mitochondrial
   Orthophosphate [mitochondrion] + (S)-Malate [cytosol] ⇌ Orthophosphate [cytosol] + (S)-Malate [mitochondrion]
   Genes: SLC25A10
   Evidence: PMID 14598172

200. Malate:Thiosulfate Antiport, Mitochondrial
   (S)-Malate [cytosol] + Thiosulfate [mitochondrion] ⇌ (S)-Malate [mitochondrion] + Thiosulfate [cytosol]
   Genes: SLC25A10
   Evidence: PMID 14598172, 4441366

201. Mitochondrial Carrier (Mc) Tcdb:2.A.29.7.2
   H+ [cytosol] + (S)-Malate [mitochondrion] + Cis-Aconitate [cytosol] → H+ [mitochondrion] + (S)-Malate [cytosol] + Cis-Aconitate [mitochondrion]
   Genes: SLC25A1
   Evidence: PMID 14598172

202. Transport of Malate via Oxal Acetate Antiport, Mitochondrial
   Oxaloacetate [cytosol] + (S)-Malate [mitochondrion] ⇌ (S)-Malate [cytosol] + Oxaloacetate [mitochondrion]
   Evidence: PMID 22041191
   Note: taken from adipocyte model

203. HMR 4964
   H+ [cytosol] + Citrate [cytosol] + (S)-Malate [mitochondrion] → H+ [mitochondrion] + Citrate [mitochondrion] + (S)-Malate [cytosol]
   Genes: SLC25A1
   Evidence: PMID 14598172, 18406340, 8132483, 16919238, 17173541

204. Citratetransporter,mitochondrial
   Citrate [mitochondrion] → Citrate [cytosol]

205. Mitochondrial Carrier (Mc) Tcdb:2.A.29.7.2
   H+ [cytosol] + Citrate [cytosol] + Succinate [mitochondrion] → H+ [mitochondrion] + Citrate [mitochondrion] + Succinate [cytosol]
   Genes: SLC25A1
   Evidence: PMID 14598172

206. Mitochondrial Carrier (Mc) Tcdb:2.A.29.2.2
   Sulfite [mitochondrion] + Succinate [cytosol] ⇌ Sulfite [cytosol] + Succinate [mitochondrion]
   Genes: SLC25A10
   Evidence: PMID 10585886, 14598172, 4424886, 4441366, 5099217, 8329439

207. Mitochondrial Carrier (Mc) Tcdb:2.A.29.2.2
   Sulfite [mitochondrion] + Malonate [cytosol] ⇌ Sulfite [cytosol] + Malonate [mitochondrion]
   Genes: SLC25A10
   Evidence: PMID 10585886, 14598172, 4424886, 4441366, 5099217, 8329439

208. Mitochondrial Carrier (Mc) Tcdb:2.A.29.2.2
   Orthophosphate [mitochondrion] + Malonate [cytosol] ⇌ Orthophosphate [cytosol] + Malonate [mitochondrion]
   Genes: SLC25A10
   Evidence: PMID 10585886, 14598172, 4424886, 4441366, 5099217, 8329439

209. Mitochondrial Carrier (Mc) Tcdb:2.A.29.2.2
   Sulfate [mitochondrion] + Malonate [cytosol] ⇌ Sulfate [cytosol] + Malonate [mitochondrion]
   Genes: SLC25A10
   Evidence: PMID 10585886, 14598172, 4424886, 4441366, 5099217, 8329439

210. Mitochondrial Carrier (Mc) Tcdb:2.A.29.7.2
   H+ [cytosol] + Citrate [cytosol] + Oxalate [mitochondrion] → H+ [mitochondrion] + Citrate [mitochondrion] + Oxalate [cytosol]
   Genes: SLC25A1
   Evidence: PMID 14598172

211. Mitochondrial Carrier (Mc) Tcdb:2.A.29.2.7
   Orthophosphate [mitochondrion] + Oxalate [cytosol] ⇌ Orthophosphate [cytosol] + Oxalate [mitochondrion]
   Genes: SLC25A10
   Evidence: PMID 10585886, 14598172, 4424886, 4441366, 5099217, 8329439

212. Mitochondrial Carrier (Mc) Tcdb:2.A.29.7.2
   H+ [cytosol] + Isocitric Acid [cytosol] + Oxalate [mitochondrion] → H+ [mitochondrion] + Isocitric Acid [mitochondrion] + Oxalate [cytosol]
   Genes: SLC25A1
   Evidence: PMID 14598172

213. Mitochondrial Carrier (Mc) Tcdb:2.A.29.7.2
   H+ [cytosol] + Cis-Aconitate [cytosol] + Oxalate [mitochondrion] → H+ [mitochondrion] + Oxalate [cytosol] + Cis-Aconitate [mitochondrion]
   Genes: SLC25A1
   Evidence: PMID 14598172

214. L-Glutamine Transport via Electroneutral Transporter
   L-Glutamine [cytosol] → L-Glutamine [mitochondrion]
   Note: TV (6/7/2005) Study in rat liver (Soboll, 1991)

215. Glyoxylate Transport, Mitochondrial
   Glyoxylate [cytosol] ⇌ Glyoxylate [mitochondrion]
   Evidence: PMID 15240345

216. Glycine Betaine Transport via Diffusion (Mitochondria to Cytosol)
   Glycine Betaine [mitochondrion] ⇌ Glycine Betaine [cytosol]
   Evidence: PMID 8443213

217. Transport of Glycerol
   Glycerol [cytosol] ⇌ Glycerol [mitochondrion]

218. Transport of Glycine, Passive, Mitochondrial
   Glycine [cytosol] ⇌ Glycine [mitochondrion]
   Evidence: PMID 7388024
   Note: TDV Biochim Biophys Acta. 1980 Jun 6;598(3):588-94

219. Guanosine Faciliated Transport in Mitochondria
   Guanosine [cytosol] ⇌ Guanosine [mitochondrion]
   Genes: SLC29A1
   Evidence: PMID 10722669, 12838422, 14607828

220. Hydrogen Peroxide Mitochondrial Transport
   Hydrogen Peroxide [cytosol] → Hydrogen Peroxide [mitochondrion]
   Evidence: PMID 2989289

221. H2O Transport, Mitochondrial
   H2O [cytosol] ⇌ H2O [mitochondrion]
   Genes: AQP8
   Evidence: PMID 15749715

222. Hydroxymethylglutaryl Coenzyme A Reversible Mitochondrial Transport
   Hydroxymethylglutaryl Coenzyme A [cytosol] ⇌ Hydroxymethylglutaryl Coenzyme A [mitochondrion]
   Evidence: PMID 14713247

223. Transport of Isoleucine, Mitochondrial
   L-Isoleucine [cytosol] ⇌ L-Isoleucine [mitochondrion]
   Evidence: PMID 11004451

224. Transport of Inosine, Faciliated, Mitochondrial
   Inosine [cytosol] ⇌ Inosine [mitochondrion]
   Genes: SLC29A1
   Evidence: PMID 10722669, 12838422, 14607828

225. Transport of L-Leucine, Mitochondrial
   L-Leucine [cytosol] ⇌ L-Leucine [mitochondrion]
   Evidence: PMID 11004451

226. Transport of L-Lactate via Diffusion, Mitochondrial
   (S)-Lactate [cytosol] → (S)-Lactate [mitochondrion]
   Genes: AQP9
   Evidence: PMID 12096044, 16126913, 9733774

227. Transport of L-Lactate, Mitochondrial
   H+ [cytosol] + (S)-Lactate [cytosol] → H+ [mitochondrion] + (S)-Lactate [mitochondrion]
   Genes: SLC16A1

228. N-Acetyl-L-Aspartate Transport (Mitochondria to Cytosol)
   N-Acetyl-L-Aspartate [mitochondrion] → N-Acetyl-L-Aspartate [cytosol]
   Evidence: PMID 11279290

229. Transport of peroxide Anion via Diffusion, Mitochondrial
   Superoxide [cytosol] ⇌ Superoxide [mitochondrion]
   Evidence: PMID 12939409

230. Transport of Oxygen, (Diffusion)
   Oxygen [cytosol] ⇌ Oxygen [mitochondrion]
   Evidence: PMID 2551143

231. Octanoyl Coenzyme A Transport, Diffusion
   Octanoyl Coenzyme A (N-C8:0 Coenzyme A) [cytosol] → Octanoyl Coenzyme A (N-C8:0 Coenzyme A) [mitochondrion]

232. Phosphatidylcholine Flippase, EC 3.6.3.1
   H2O [cytosol] + ATP [cytosol] + Phosphatidylcholine [mitochondrion] → H+ [cytosol] + ADP [cytosol] + Orthophosphate [cytosol] + Phosphatidylcholine [cytosol]
   Genes: ATP10A
   Evidence: PMID 10856717, 11353404
   Note: See PMID: 10856717 - FLOPPASE activity no detailed data on which compartment ATP hydrolysis occurs, so for the time being assumed to be cytosolic NJ

233. Phosphatidylethanolamine Scramblase
   Phosphatidylethanolamine [cytosol] ⇌ Phosphatidylethanolamine [mitochondrion]

234. Phosphatidylethanolamine Flippase, EC 3.6.3.1
   H2O [cytosol] + ATP [cytosol] + Phosphatidylethanolamine [cytosol] → H+ [cytosol] + ADP [cytosol] + Orthophosphate [cytosol] + Phosphatidylethanolamine [mitochondrion]
   Genes: ATP8A1 or ATP10A
   Evidence: PMID 10198212, 10856717, 11353404
   Note: See PMID: 10856717 - flippase activity no detailed data on which compartment ATP hydrolysis occurs, so for the time being assumed to be cytosolic NJ

235. Transport of Heme
   Protoheme [mitochondrion] ⇌ Protoheme [cytosol]
   Note: TDV changed name to"tm" to indicate mitochondrial transport NCD

236. Propionate Transport, Diffusion
   Propionate [cytosol] → Propionate [mitochondrion]
   Evidence: PMID 8135845
   Note: TDV Short-chain fatty acid can diffuse through mitochondrial membrane

237. Transport of Pregnenolone, Mitochondrial
   Pregnenolone [cytosol] ⇌ Pregnenolone [mitochondrion]
   Note: unknown mechanism NJ

238. Transport of L-Proline, Mitochondrial
   L-Proline [cytosol] → L-Proline [mitochondrion]

239. Facilitated Diffusion
   L-Glutamate [mitochondrion] + L-Proline [cytosol] ⇌ L-Glutamate [cytosol] + L-Proline [mitochondrion]
   Evidence: PMID 11004451, 8898903

240. Aspartate-Glutamate Mitochondrial Shuttle
   H+ [cytosol] + L-Glutamate [cytosol] + L-Aspartate [mitochondrion] → H+ [mitochondrion] + L-Glutamate [mitochondrion] + L-Aspartate [cytosol]
   Genes: SLC25A12 or SLC25A13
   Evidence: PMID 14598172

241. Cysteinesulfinate-Aspartate Mitochondrial Shuttle
   3-Sulfino-L-Alanine [mitochondrion] + L-Aspartate [cytosol] ⇌ 3-Sulfino-L-Alanine [cytosol] + L-Aspartate [mitochondrion]
   Genes: SLC25A13 or SLC25A12
   Evidence: PMID 14598172, 486467

242. L-Glutamate Reversible Transport via Proton Symport, Mitochondrial
   H+ [cytosol] + L-Glutamate [cytosol] ⇌ H+ [mitochondrion] + L-Glutamate [mitochondrion]
   Genes: SLC25A18 or SLC25A12 or SLC25A22 or SLC25A13
   Evidence: PMID 14598172

243. HMR 3864
   H+ [cytosol] + L-Glutamate [cytosol] + 3-Sulfino-L-Alanine [mitochondrion] → H+ [mitochondrion] + L-Glutamate [mitochondrion] + 3-Sulfino-L-Alanine [cytosol]
   Genes: SLC25A13 or SLC25A12

244. Phosphatidylserine Flippase
   H2O [cytosol] + ATP [cytosol] + Phosphatidylserine [cytosol] → H+ [cytosol] + ADP [cytosol] + Orthophosphate [cytosol] + Phosphatidylserine [mitochondrion]
   Genes: ATP8A1 or ATP10A
   Evidence: PMID 10198212, 10856717, 11353404
   Note: See PMID: 10856717 - flippase activity no detailed data on which compartment ATP hydrolysis occurs, so for the time being assumed to be cytosolic NJ

245. Pyridoxamine 5'-Phosphate Transport via Diffusion, Mitochondrial
   Pyridoxamine 5-Phosphate [cytosol] ⇌ Pyridoxamine 5-Phosphate [mitochondrion]
   Evidence: PMID 6263901, 7174673

246. Pyridoxal 5'-Phosphate Transport via Diffusion, Mitochondrial
   Pyridoxal 5-Phosphate [cytosol] ⇌ Pyridoxal 5-Phosphate [mitochondrion]
   Evidence: PMID 6263901, 7174673

247. Transport of Sarcosine, Mitochondrial
   Sarcosine [cytosol] → Sarcosine [mitochondrion]

248. Thiocyanate Transport via Diffusion, Mitochondrial
   Thiocyanate [mitochondrion] → Thiocyanate [cytosol]
   Evidence: PMID 6351723
   Note: thiocyanate is found excreted in urine (PMID: 6351723)  MM

249. 5, 6, 7, 8-Tetrahydrofolate Transport, Diffusion, Mitochondrial
   5,6,7,8-Tetrahydrofolate [cytosol] ⇌ 5,6,7,8-Tetrahydrofolate [mitochondrion]
   Evidence: PMID 11375437

250. Thiamine Monophosphate Transport, Mitochondrial
   H2O [mitochondrion] + Thiamin Monophosphate [cytosol] ⇌ H2O [cytosol] + Thiamin Monophosphate [mitochondrion]
   Evidence: PMID 12014993, 9755848

251. Thiamine Diphosphate Transport in via Anion Antiport, Mitochondria
   2 H2O [mitochondrion] + Thiamine Diphosphate [cytosol] → 2 H2O [cytosol] + Thiamine Diphosphate [mitochondrion]
   Evidence: PMID 12014993

252. HMR_4205
   H+ [cytosol] + Thiamine Diphosphate [cytosol] ⇌ H+ [mitochondrion] + Thiamine Diphosphate [mitochondrion]

253. Thiamine Transport in via Proton Symport, Mitochondrial
   H+ [cytosol] + Thiamin [cytosol] → H+ [mitochondrion] + Thiamin [mitochondrion]
   Evidence: PMID 12014993

254. Thymd Transport
   Thymidine [cytosol] ⇌ Thymidine [mitochondrion]
   Genes: SLC29A1
   Evidence: PMID 10722669, 12838422, 14607828

255. Uridine Faciliated Transport in Mitochondria
   Uridine [cytosol] ⇌ Uridine [mitochondrion]
   Genes: SLC29A1
   Evidence: PMID 10722669, 12838422, 14607828

256. Valine Reversible Mitochondrial Transport
   L-Valine [cytosol] ⇌ L-Valine [mitochondrion]
   Evidence: PMID 11004451

257. Vitamin D2 Transport from Mitochondria
   Vitamin D2 [mitochondrion] ⇌ Vitamin D2 [cytosol]
   Note: I am not sure how vitamin D3 is transported in cytosol based on Vitamins, G.F.M. Ball,2004, Blackwell publishing, 1st ed (book) pg.193 IT

258. 27 Hydroxy Cholesterol Transport
   27-Hydroxycholesterol [endoplasmic reticulum] ⇌ 27-Hydroxycholesterol [mitochondrion]
   Note: unknown mechanism NJ

259. Transport of 26-Hydroxycholesterol, Intracellular
   27-Hydroxycholesterol [mitochondrion] ⇌ 27-Hydroxycholesterol [cytosol]
   Note: no evidence for such reaction, diffusion is assumed.

260. Lipid, Flip-Flop Intracellular Transport
   5Beta-Cholestane-3Alpha,7Alpha-Diol [cytosol] ⇌ 5Beta-Cholestane-3Alpha,7Alpha-Diol [mitochondrion]
   Evidence: PMID 12840657
   Note: cholesterol precursor, transport by "diffusion" -> actually beleived to be flip-flop mechanism (PMID: 12840657). NJ

261. Lipid, Flip-Flop Intracellular Transport
   5Beta-Cholestane-3Alpha,7Alpha,12Alpha-Triol [cytosol] ⇌ 5Beta-Cholestane-3Alpha,7Alpha,12Alpha-Triol [mitochondrion]
   Evidence: PMID 12840657
   Note: cholesterol precursor, transport by "diffusion" -> actually beleived to be flip-flop mechanism (PMID: 12840657). NJ

262. Mitochondrial Carrier (Mc) Tcdb:2.A.29.21.1
   GTP [cytosol] + GDP [mitochondrion] ⇌ GDP [cytosol] + GTP [mitochondrion]
   Genes: SLC25A6
   Evidence: PMID 11078702

263. Free Diffusion
   Ammonium [cytosol] ⇌ Ammonium [mitochondrion]
   Evidence: PMID 3888072

264. Active Transport
   Putrescine [mitochondrion] ⇌ Putrescine [cytosol]
   Evidence: PMID 1526979

265. Postulated Transport Reaction
   Thymine [cytosol] → Thymine [mitochondrion]
   Evidence: PMID 12006583, 1260500, 12838422, 14747464, 16595656, 168203, 17187757, 17279066, 3728675, 6778226, 7419607, 7479738, 8438778

266. Postulated Transport Reaction
   3-Phospho-D-Glycerate [mitochondrion] → 3-Phospho-D-Glycerate [cytosol]
   Evidence: PMID 4358819

267. Free Diffusion
   Bicarbonate [cytosol] ⇌ Bicarbonate [mitochondrion]
   Evidence: PMID 911815

268. Facilitated Diffusion
   Dgmp [mitochondrion] → Dgmp [cytosol]
   Evidence: PMID 14770309, 14770310

269. Facilitated Diffusion
   Folate [cytosol] → Folate [mitochondrion]
   Evidence: PMID 14739191, 14977409, 14998787, 16109384, 16171773, 16750224

270. Facilitated Diffusion
   Pantetheine [mitochondrion] ⇌ Pantetheine [cytosol]
   Evidence: PMID 15975683

271. Facilitated Diffusion
   5,6-Dihydrothymine [mitochondrion] → 5,6-Dihydrothymine [cytosol]
   Evidence: PMID 1260500

272. Postulated Transport Reaction
   5Beta-Cholestane-3Alpha,7Alpha,26-Triol [mitochondrion] ⇌ 5Beta-Cholestane-3Alpha,7Alpha,26-Triol [cytosol]
   Evidence: PMID 10884298, 6469982

273. Postulated Transport Reaction
   3Alpha,7Alpha-Dihydroxy-5Beta-Cholest-24-Enoyl Coenzyme A [mitochondrion] ⇌ 3Alpha,7Alpha-Dihydroxy-5Beta-Cholest-24-Enoyl Coenzyme A [cytosol]
   Evidence: PMID 10884298, 6469982

274. Vesicular Transport
   L-Tyrosine [cytosol] → L-Tyrosine [mitochondrion]
   Evidence: PMID 10049700, 10574970, 11389679, 11557028, 11564694, 12824232, 12930836, 14574404, 16288981, 911815

275. HMR_5099
   H+ [cytosol] + L-Tyrosine [cytosol] ⇌ H+ [mitochondrion] + L-Tyrosine [mitochondrion]
   Evidence: PMID 12930836, 16288981, 911815, 10049700, 10574970, 11389679, 11557028, 11564694, 12824232, 14574404

276. Facilitated Diffusion
   Deoxythymidine-5'-Phosphate [cytosol] ⇌ Deoxythymidine-5'-Phosphate [mitochondrion]
   Evidence: PMID 17124168

277. Biosynthesis of Steroids Enzyme Catalyzed
   2 H2O + 4Alpha-Methylzymosterol → 6 H+ + CO2 + Zymosterol  (endoplasmic reticulum)
   Evidence: PMID 11108725

278. Postulated Transport Reaction
   Propanoyl Coenzyme A [cytosol] ⇌ Propanoyl Coenzyme A [mitochondrion]
   Evidence: PMID 8584017

279. Transport Reaction
   L-Alanine [cytosol] → L-Alanine [mitochondrion]
   Evidence: PMID 12930836, 16288981, 911815

280. Transport Reaction
   L-Serine [cytosol] → L-Serine [mitochondrion]
   Evidence: PMID 12930836, 16288981, 911815

281. Transport Reaction
   L-Methionine [cytosol] → L-Methionine [mitochondrion]
   Evidence: PMID 12930836, 16288981, 911815

282. Transport Reaction
   L-Cysteine [cytosol] → L-Cysteine [mitochondrion]
   Evidence: PMID 12930836, 16288981, 911815

283. Transport Reaction
   L-Threonine [cytosol] → L-Threonine [mitochondrion]
   Evidence: PMID 12930836, 16288981, 911815

284. Active Transport
   Reduced Thioredoxin [cytosol] → Reduced Thioredoxin [mitochondrion]
   Evidence: PMID 12930836, 16288981, 911815

285. HMR_6618
   H+ [cytosol] + Reduced Thioredoxin [cytosol] ⇌ H+ [mitochondrion] + Reduced Thioredoxin [mitochondrion]

286. Postulated Transport Reaction
   Octadecenoyl Coenzyme A (N-C18:1 Coenzyme A) [cytosol] ⇌ Octadecenoyl Coenzyme A (N-C18:1 Coenzyme A) [mitochondrion]

287. Postulated Transport Reaction
   Palmitoleyl Coenzyme A [cytosol] ⇌ Palmitoleyl Coenzyme A [mitochondrion]

288. Postulated Transport Reaction
   L-2-Aminoadipate [mitochondrion] + L-Allysine [cytosol] ⇌ L-2-Aminoadipate [cytosol] + L-Allysine [mitochondrion]
   Evidence: PMID 10049700, 10574970, 11389679, 11557028, 11564694, 12824232, 12930836, 14574404, 16288981, 911815

289. Transport of 3Aib_D into Mitochondria
   D-3-Amino-Isobutanoate [cytosol] ⇌ D-3-Amino-Isobutanoate [mitochondrion]

290. Transport of dATP into Mitochondria
   Deoxyadenosine Triphosphate [cytosol] → Deoxyadenosine Triphosphate [mitochondrion]
   Evidence: PMID 16816105, 17403938

291. Transport of dCTP into Mitochondria
   Deoxycytidine-5'-Triphosphate [cytosol] → Deoxycytidine-5'-Triphosphate [mitochondrion]
   Evidence: PMID 16816105, 17403938

292. Transport of dGTP into Mitochondria
   Deoxyguanosine-5'-Triphosphate [cytosol] → Deoxyguanosine-5'-Triphosphate [mitochondrion]
   Evidence: PMID 16816105, 17403938

293. Transport of Dihydroxyacetone Phosphate into Cytosol
   Dihydroxyacetone Phosphate [mitochondrion] → Dihydroxyacetone Phosphate [cytosol]

294. Transport of dTTP into Mitochondria
   Deoxythymidine-5'-Triphosphate [cytosol] → Deoxythymidine-5'-Triphosphate [mitochondrion]
   Evidence: PMID 16816105, 17403938

295. Transport of FAD into Mitochondria
   FAD [cytosol] ⇌ FAD [mitochondrion]

296. Glutamate Semi-Aldehyde Transport, Mitochondrial
   L-Glutamate 5-Semialdehyde [mitochondrion] ⇌ L-Glutamate 5-Semialdehyde [cytosol]
   Note: added during gap filling. No evidence found for such a reaction.

297. Transport of NAD into Mitochondria
   NAD+ [cytosol] ⇌ NAD+ [mitochondrion]

298. Diphopshate Transporter, Mitochondrial
   Diphosphate [cytosol] ⇌ Diphosphate [mitochondrion]
   Note: added during gap-filling.

299. Transport of Ubiquinol into Cytosol
   Ubiquinol-10 [mitochondrion] ⇌ Ubiquinol-10 [cytosol]

300. Transport of Ubiquinone into Mitochondria
   Ubiquinone-10 [cytosol] ⇌ Ubiquinone-10 [mitochondrion]

301. Intra-Cellular Transport of Acetyl-Glycine
   Acetyl-Glycine [mitochondrion] ⇌ Acetyl-Glycine [cytosol]
   Evidence: PMID 24816252
   Note: diffusion of acetylglycine for secretion into blood

302. Intra-Cellular Transport of Acetyl-Threonine
   Acetyl-Threonine [mitochondrion] ⇌ Acetyl-Threonine [cytosol]
   Evidence: PMID 24816252
   Note: diffusion of acetyl-threonine for secretion into blood

303. Transport of N-Acetylmethionine, Intracellular
   N-Acetylmethionine [cytosol] ⇌ N-Acetylmethionine [mitochondrion]
   Evidence: PMID 15337171, 21554324
   Note: Transport of N-acetylaspartate via murine sodium/dicarboxylate cotransporter NaDC3 and expression of this transporter and aspartoacylase II in ocular tissues in mouse. IT: I changed the intracellular transport to diffusion only as Na1[m] does not exist yet in the model

304. Transport of Prostaglandin A2, Intracellular
   Prostaglandin-A2 [mitochondrion] ⇌ Prostaglandin-A2 [cytosol]
   Note: no evidence for such reaction,diffusion is assumed.

305. Transport of L-Saccharopinate, Intracellular
   L-Saccharopinate [cytosol] ⇌ L-Saccharopinate [mitochondrion]
   Note: no evidence for such reaction,diffusion is assumed.

306. Transport of Acetyl Isoleucine, Intracellular
   Acetyl Isoleucine (Chemspider Id: 9964364) [mitochondrion] ⇌ Acetyl Isoleucine (Chemspider Id: 9964364) [cytosol]
   Note: no evidence for such reaction, diffusion is assumed.

307. Transport of Acetyl Leucine, Intracellular
   N-Acetylleucine [mitochondrion] ⇌ N-Acetylleucine [cytosol]
   Note: no evidence for such reaction, diffusion is assumed.

308. Transport of Acetyl Homoserine, Intracellular
   Acetylhomoserine [mitochondrion] ⇌ Acetylhomoserine [cytosol]
   Note: no evidence for such reaction, diffusion is assumed.

309. Transport of Glycolate, Mitochondrial
   Glycolate [mitochondrion] ⇌ Glycolate [cytosol]
   Note: Glycolic acid (or hydroxyacetic acid) is the smallest alpha-hydroxy acid (AHA). In its pure form, glycolic acid is a colorless crystalline solid. Due to its excellent capability to penetrate skin, glycolic acid finds applications in skin care products, most often as a chemical peel. Glycolic acid is also used for tattoo removal.

310. Intracellular Transport for Benzoyl-Glycine
   N-Benzoylglycinate [mitochondrion] ⇌ N-Benzoylglycinate [cytosol]
   Note: No evidence found for such reaction, added for resolving deadend

311. Transport of Phenylacetylglycine, Mitochondrial
   Phenylacetylglycine [mitochondrion] ⇌ Phenylacetylglycine [cytosol]
   Note: No evidence found for such reaction, added for resolving deadend

312. Transport of Hexanoate (N-C6:0), Mitochondrial
   Hexanoate (N-C6:0) [mitochondrion] ⇌ Hexanoate (N-C6:0) [cytosol]
   Note: No evidence found for such reaction, added for resolving deadend

313. Intracellular Transport of Pacald
   Phenylacetaldehyde [cytosol] ⇌ Phenylacetaldehyde [mitochondrion]
   Note: No evidence found for such reaction, added for resolving deadend

314. HMR_4684
   H+ [cytosol] + Phenylacetaldehyde [cytosol] ⇌ H+ [mitochondrion] + Phenylacetaldehyde [mitochondrion]

315. Intracellular Transport of Benzoate
   Benzoate [cytosol] ⇌ Benzoate [mitochondrion]
   Note: No evidence found for such reaction, added for resolving deadend

316. Transport of Phosphatidate, Mitochondrial
   Phosphatidate [cytosol] ⇌ Phosphatidate [mitochondrion]
   Evidence: PMID 22041191
   Note: taken from adipocyte model

317. Transport of 5,10-Methylenetetrahydrofolate, Mitochondrial
   5,10-Methylenetetrahydrofolate [cytosol] ⇌ 5,10-Methylenetetrahydrofolate [mitochondrion]
   Evidence: PMID 22041191
   Note: taken from adipocyte model

318. Transport of 2-Methyl-3-Oxopropanoate, Mitochondrial
   2-Methyl-3-Oxopropanoate [cytosol] → 2-Methyl-3-Oxopropanoate [mitochondrion]
   Evidence: PMID 22041191
   Note: taken from adipocyte model

319. Transport of Methylmalonate, Mitochondrial
   Methylmalonate [mitochondrion] ⇌ Methylmalonate [cytosol]
   Evidence: PMID 22041191
   Note: taken from adipocyte model

320. Transport of 3-(4-Hydroxyphenyl)Lactate, Mitochondrial
   H+ [cytosol] + 3-(4-Hydroxyphenyl)Lactate [cytosol] ⇌ H+ [mitochondrion] + 3-(4-Hydroxyphenyl)Lactate [mitochondrion]

321. Transport of 3-Hydroxy-Isobutyrate, Mitochondrial
   3-Hydroxy-2-Methylpropanoate [mitochondrion] → 3-Hydroxy-2-Methylpropanoate [cytosol]
   Note: no evidence found for such a reaction, difussion is assumed, as detected in blood, csf, urine, and saliva (HMDB00023).

322. Transport of 3-Hydroxypropionate, Mitochondrial
   3-Hydroxypropionate [cytosol] ⇌ 3-Hydroxypropionate [mitochondrion]

323. Transport of N-Acetyl-L-Glutamate, Mitochondrial
   N-Acetyl-L-Glutamate [cytosol] ⇌ N-Acetyl-L-Glutamate [mitochondrion]

324. Transport of Lipoamide, Mitochondrial
   H+ [mitochondrion] + Lipoamide [mitochondrion] ⇌ H+ [cytosol] + Lipoamide [cytosol]

325. Transport of L-Homoserine, Mitochondrial
   L-Homoserine [mitochondrion] ⇌ L-Homoserine [cytosol]

326. Transport of Phosphatidyl Glycerol Phosphate, Mitochondrial
   Phosphatidyl Glycerol Phosphate [mitochondrion] ⇌ Phosphatidyl Glycerol Phosphate [cytosol]

327. Transport of Prostaglandin E2, Mitochondrial
   Prostaglandin E2 [mitochondrion] ⇌ Prostaglandin E2 [cytosol]

328. Transport of Phosphatidylglycerol, Endoplasmatic Reticulum
   Phosphatidylglycerol [mitochondrion] ⇌ Phosphatidylglycerol [cytosol]

329. Formiminotetrahydrofolate Cyclodeaminase (Ec 4.3.1.4), EC 3.2.1.18
   2 H+ + 5-Formiminotetrahydrofolate ⇌ Ammonium + 5,10-Methenyltetrahydrofolate  (cytosol)
   Genes: FTCD or FTCD
   Evidence: PMID 22041191
   Note: taken from adipocyte model

330. Transport of Phenylpyruvate via Proton Symport, Mitochondrial
   H+ [mitochondrion] + Keto-Phenylpyruvate [mitochondrion] ⇌ H+ [cytosol] + Keto-Phenylpyruvate [cytosol]
   Genes: MPC1 and MPC2
   Evidence: PMID 22883228, 25748677
   Note: The authors conclude that mMpc1 and mMpc2 are essential components of the MPC in mammalian mitochondrial. Later it was determined that transport occurs primarily with symport of proton. Our current understanding is that two proteins, mitochondrial pyruvate carriers MPC1 and MPC2, form a hetero-oligomeric complex in the IMM to facilitate pyruvate transport. This step is required for mitochondrial pyruvate oxidation and carboxylation-critical reactions in intermediary metabolism that are dysregulated in several common diseases.

331. Transport of 3-Methoxy-4-Hydroxymandelate, Mitochondrial
   3-Methoxy-4-Hydroxymandelate [mitochondrion] → 3-Methoxy-4-Hydroxymandelate [cytosol]
   Evidence: PMID 15317907
   Note: Vanillylmandelic acid is instead formed in the liver by oxidation of 3-methoxy-4-hydroxyphenylglycol catalyzed by alcohol and aldehyde dehydrogenases. Compared to intraneuronal deamination, extraneuronal O-methylation of norepinephrine and epinephrine to metanephrines represent minor pathways of metabolism. The single largest source of metanephrines is the adrenal medulla. Similarly, pheochromocytoma tumor cells produce large amounts of metanephrines from catecholamines leaking from stores. Thus, these metabolites are particularly useful for detecting pheochromocytomas. The large contribution 

332. 2-Methylbutyrylglycine Transport, Mitochondrial
   2-Methylbutyrylglycine [mitochondrion] → 2-Methylbutyrylglycine [cytosol]
   Note: Normal human urine contains small amounts (less than 4 mg/g of creatinine) of 2-ethylhydracrylic acid, formed, we believe, by a previously undisclosed endogenous catabolic pathway for the oxidation of a newly described series of R metabolites of isoleucine. 2. Urinary excretion of 2-ethylhydracrylic acid is variably increased in defects of isoleucine oxidation at distal steps in the catabolic pathway (3-oxoacyl-CoA thiolase deficiency and methylmalonyl-CoA mutase deficiency) and is diminished when proximal steps of the oxidative pathway are blocked as in branched-chain oxo acid decarboxylase d

333. 3-Methyl-Crotonyl-Glycine Transport, Mitochondrial
   3-Methylcrotonoylglycine [mitochondrion] → 3-Methylcrotonoylglycine [cytosol]

334. Isovalerylglycine Transport, Mitochondrial
   Isovalerylglycine [mitochondrion] → Isovalerylglycine [cytosol]

335. Transport of N-Acetyl-Tyrosine into Cytosol
   N-Acetyl-Tyrosine [mitochondrion] → N-Acetyl-Tyrosine [cytosol]
   Evidence: PMID 7705801, 2507878, 11005799
   Note: N-acetyl-tyrosine is a urinary biomarker for IEMs

336. Transport of 3-Methoxy-Tyrosine into Mitochondrial
   3-O-Methyldopa [cytosol] → 3-O-Methyldopa [mitochondrion]
   Note: Aromatic l-aminoacid decarboxylase (AADC) deficiency is a neurotransmitter defect leading to a combined deficiency of catecholamines and serotonin. Patients are usually detected in infancy due to developmental delay, hypotonia, and extrapyramidal movements. Diagnosis is based on an abnormal neurotransmitter metabolite profile in CSF and reduced AADC activity in plasma. An elevation of vanillactic acid (VLA) has been described as the only abnormality detected in organic acid analysis (OA) of urine. We report a patient who presented in the neonatal period with lethargy, hypotonia, metabolic acid

337. Transport of Acetyl-Vanilalanine
   N-Acetylvanilalanine [mitochondrion] → N-Acetylvanilalanine [cytosol]
   Note: Aromatic l-aminoacid decarboxylase (AADC) deficiency is a neurotransmitter defect leading to a combined deficiency of catecholamines and serotonin. Patients are usually detected in infancy due to developmental delay, hypotonia, and extrapyramidal movements. Diagnosis is based on an abnormal neurotransmitter metabolite profile in CSF and reduced AADC activity in plasma. An elevation of vanillactic acid (VLA) has been described as the only abnormality detected in organic acid analysis (OA) of urine. We report a patient who presented in the neonatal period with lethargy, hypotonia, metabolic acid

338. Transport of 2-Methyl-3-Hydroxy-Butyrate, Mitochondrial
   2-Methyl-3-Hydroxy-Butyrate [mitochondrion] → 2-Methyl-3-Hydroxy-Butyrate [cytosol]
   Note: no evidence found for such a reaction, difussion is assumed, as detected in urine (HMDB00354).

339. Transport of 2-Methyl-3-Oxo-Valerate, Mitochondrial
   2-Methyl-3-Oxo-Valerate [mitochondrion] → 2-Methyl-3-Oxo-Valerate [cytosol]
   Note: no evidence found for such a reaction, difussion is assumed, as detected in urine (HMDB00408).

340. Transport of 3-Methyl-Glutaconate, Mitochondrial
   3-Methyl-Glutaconate [mitochondrion] → 3-Methyl-Glutaconate [cytosol]
   Note: no evidence found for such a reaction, difussion is assumed, as detected in urine (HMDB00522).

341. Transport of Propionyl-Glycine, Mitochondrial
   Propionyl-Glycine [mitochondrion] → Propionyl-Glycine [cytosol]
   Note: no evidence found for such a reaction, diffusion is assuemd as detected in urine (HMDB00783).

342. Transport of Tiglylglycine, Mitochondrial
   Tiglyl Glycine [mitochondrion] → Tiglyl Glycine [cytosol]
   Note: no evidence found for such a reaction, difussion is assumed, as detected in urine (HMDB00959).

343. Transport of 3-Hydroxy-Glutarate, Mitochondrial
   3-Hydroxy-Glutarate [mitochondrion] → 3-Hydroxy-Glutarate [cytosol]
   Evidence: PMID 16573641, 18348873, 16111821
   Note: no evidence found for such reaction, but detected in urine (HMDB00428)

344. Transport of Glutaconate, Mitochondrial
   Glutaconate [mitochondrion] → Glutaconate [cytosol]
   Evidence: PMID 15922108
   Note: no evidence found for such reaction, but detected in urine (HMDB00620)

345. Transport of 3-Hydroxy-Isovalerate, Mitochondrial
   3-Hydroxyisovaleric Acid [mitochondrion] → 3-Hydroxyisovaleric Acid [cytosol]
   Evidence: PMID 4684367, 7116632
   Note: no evidence found for such reaction, but detected in blood, urine, feces, and csf (HMDB00754)

346. Transport of 4-Hydroxy-Butyrate, Mitochondrial
   4-Hydroxy-Butyrate [mitochondrion] → 4-Hydroxy-Butyrate [cytosol]
   Evidence: PMID 9553943, 3126356
   Note: no evidence found for such reaction, but detected in urine (HMDB00710)

347. Transport of 7Z, 10Z-Hexadecadienoic Acid into Cytosol
   H+ [cytosol] + 7Z,10Z-Hexadecadienoic Acid [mitochondrion] → H+ [mitochondrion] + 7Z,10Z-Hexadecadienoic Acid [cytosol]
   Genes: UCP1
   Evidence: PMID 20388489, 18628202, 11446442, 10428973

348. Transport of 7, 10, 13-Hexadecatrienoic Acid into Cytosol
   H+ [cytosol] + (Z,Z,Z)-7,10,13-Hexadecatrienoic Acid [mitochondrion] → H+ [mitochondrion] + (Z,Z,Z)-7,10,13-Hexadecatrienoic Acid [cytosol]
   Genes: UCP1
   Evidence: PMID 20388489, 18628202, 11446442, 10428973